Specific epigenetic regulators serve as potential therapeutic targets in idiopathic pulmonary fibrosis
Specific epigenetic regulators serve as potential therapeutic targets in idiopathic pulmonary fibrosis. Manas Sehgal, et al. Heliyon. 2022 Aug;8(8):e09773. PMC9434059, F1

A simple illustration of TGF-β signalling pathways in lung (myo)fibroblasts leading to the increased expression of profibrotic genes in these cell types. In the extracellular matrix (top), IL-1β, a proinflammatory cytokine triggers the integrin αvβ8-mediated conversion of latent TGF-β1 protein to its active form. On the cell membrane, activated form of TGF-β1 homodimers (green star) bind to transmembrane and dimeric TGF-β receptor type II (TβRII) and leads to the recruitment of dimeric TGF-β receptor type I (TβRI) inducing the formation of a heterotetrameric receptor complex. Subsequently, this ligand binding triggers the phosphorylation and activation of TβRI by TβRII (small curved brown arrows). On the cytoplasmic side, the activated TβRI then binds and phosphorylates SMAD2 and SMAD3, also known as receptor regulated SMADs (R-SMADs), to drive the TGF-β canonical signalling pathway. These two SMADs get transported into the nucleus as a complex with SMAD4 (curved green arrow), where they interact with other transcription factors to upregulate the expression of various profibrotic genes, including ACTA2, CCN2, COL1A1, COL1A2 and FN1 in the fibroblasts and myofibroblasts of lung. The inhibitory SMADs, namely SMAD6/7, bind with TβRI to prevent recruitment and phosphorylation of the R-SMADs, which dampen TGF-β signalling thereby blocking the transcription of genes encoding profibrotic factors. In addition, the activated TGF-β1 ligand bound to its receptors can signal through various non-canonical pathways, including ones involving MAPKs (ERK, JNK, p38), PI3K/AKT, c-ABL, JAK2/STAT3, SMURF1/2 and ROCKs. Some of these mediatory signalling cascades can act either directly (single curved red arrow), or in association with SMAD proteins, to regulate gene expression and have pathophysiological roles in fibrotic disorders, such as IPF.The abbreviation of SMAD/Smad is expanded as follows: Acronym from the fusion of Caenorhabditis elegans SMA ("small" worm phenotype) and MAD ("Mothers against Decapentaplegic") proteins in Drosophila melanogaster.Expanded names of members of the non-canonical TGF-β pathways: AKT/Akt, Ak (mouse strain) transforming. Originally identified as an oncogene in the transforming retrovirus. It is also known as Protein kinase B; c-ABL, A tyrosine kinase encoded by Abelson murine leukaemia viral oncogene homologue 1 in human beings; ERK, Extracellular receptor kinase; JAK2, Janus kinase 2; JNK, c-Jun N-terminal kinase; MAPK(s), Mitogen-activated protein kinase(s); p38, p38 mitogen-activated protein kinase; PI3K, Phosphatidylinositol 3-kinase; ROCKs, Rho-associated coiled-coil containing protein kinases; SMURF1/2, SMAD ubiquitination regulatory factor 1/2; STAT3, Signal transducer and activator of transcription 3.Names of proteins encoded by the profibrotic genes: ACTA2, encodes Actin alpha 2, smooth muscle in humans; CCN2, encodes Cellular communication network factor 2; COL1A1, encodes Collagen type 1 alpha 1 chain; COL1A2, encodes Collagen type 1 alpha 2 chain; FN1, encodes Fibronectin 1.

Automatic matches of the figure's words to Homo sapiens gene names (unchecked): SMURF1, STAT3, JAK2, SMAD2, ACTA2, CCN2, COL1A1, COL1A2, FN1
